Oropouche fever
KEGG disease H02163
Category: Viral infectious disease

Oropouche fever is an infectious disease caused by Oropouche virus (OROV), an orthobunyavirus in the order Bunyavirales of -ssRNA viruses, and transmitted by mosquitoes and biting midges. OROV was first isolated in 1955 in Trinidad and Tobago.

## Pathogens
- Oropouche virus

## Parent group
- Mosquito-borne viral fever
- Arthropod-borne viral fever

## Classification
- Human diseases in ICD-11 classification > 01 Certain infectious or parasitic diseases > Certain arthropod-borne viral fevers > 1D43  Oropouche virus disease
- Genome-based classification of infectious diseases > Viral infections > Infections caused by -ssRNA viruses

## Cross-references
- ICD-11: 1D43

## References
- Travassos da Rosa JF et al. Oropouche Virus: Clinical, Epidemiological, and Molecular Aspects of a Neglected Orthobunyavirus. Am J Trop Med Hyg 96:1019-1030 (2017) doi:10.4269/ajtmh.16-0672
- Sakkas H et al. Oropouche Fever: A Review. Viruses 10:175 (2018) doi:10.3390/v10040175
- Romero-Alvarez D and Escobar LE. Oropouche fever, an emergent disease from the Americas. Microbes Infect 20:135-146 (2018) doi:10.1016/j.micinf.2017.11.013
